Pathway figure: PAMPs activate PRRs
Paper: Transcriptome of Erysiphe necator-infected Vitis pseudoreticulata leaves provides insight into grapevine resistance to powdery mildew. Kai Weng, et al. Hortic Res. 2014;1:14049. PMC4596327, F3
Text mining of the figure suggests these Homo sapiens genes: BAK1

Caption: PAMPs activate PRRs. Boxes indicate the critical enzymes comprising the pathway. Enzymes colored in red or green indicate upregulated or downregulated genes, respectively. Genes in black are those with no differences in expression, whereas enzymes shown in black are those that were not identified in the present study. AVR, avirulence protein; BAK1, brassinosteroid insensitive 1-associated receptor kinase 1; CNGC, cyclic nucleotide gated calcium channel; OG, oligogalacturonides; HR, hypersensitive response; PAMP, pathogen-associated molecular pattern; PRR, pattern-recognition receptor; RBOH, respiratory burst oxidase homolog; ROS, reactive oxygen species; SA, salicylic acid; WAK1, wall-associated RPK.
